Organism: Mus musculus
Source: miRTarBase
Content: experimentally tested microRNA to target interactions; genes are those of the organism named

Weak evidence from HITS-CLIP聽, PMID 24038734 (1):
- Pck1 (phosphoenolpyruvate carboxykinase 1, cytosolic)

microRNA: hsa-miR-5011-5p
